# HPV E6 to CRB3-Pals1-PATJ complex
KEGG network element N00345, Homo sapiens
Type: Pathogen

Definition
(E6+UBE3A) -| PATJ

Steps
Step 1: (E6+UBE3A) (Alphapapillomavirus protein E6+UBE3A) inhibits PATJ.

Perturbants
* K21807 (E6)  E6; HPV protein E6

Genes
* UBE3A; ubiquitin protein ligase E3A (GeneID 7337)
* PATJ; PATJ, crumbs cell polarity complex component (GeneID 10207)

Network maps
* Human papillomavirus (HPV) (nt06166)

Pathways
* Human papillomavirus infection (hsa05165)

Diseases
* Cervical cancer (H00030)

References
* Moody CA and Laimins LA. Human papillomavirus oncoproteins: pathways to transformation. Nat Rev Cancer 10:550-60 (2010) doi:10.1038/nrc2886
* James CD and Roberts S. Viral Interactions with PDZ Domain-Containing Proteins-An Oncogenic Trait? Pathogens 5:8 (2016) doi:10.3390/pathogens5010008
* Ganti K et al. The Human Papillomavirus E6 PDZ Binding Motif: From Life Cycle to Malignancy. Viruses 7:3530-51 (2015) doi:10.3390/v7072785
* Thomas M et al. Human papillomaviruses, cervical cancer and cell polarity. Oncogene 27:7018-30 (2008) doi:10.1038/onc.2008.351
